Differentially expressed lncRNAs involved in jasmonic acid (JA) biosynthesis pathway
Dynamic characteristics and functional analysis provide new insights into long non-coding RNA responsive to Verticillium dahliae infection in Gossypium hirsutum. Guoning Wang, et al. BMC Plant Biol. 2021;21:68. PMC7852192, Fig. 5

Differentially expressed lncRNAs involved in jasmonic acid (JA) biosynthesis pathway. The expression values of delncRNAs were normalized by z-score across all data sets. The red arrows represent one reaction step, and the dashed red arrows indicate a multi-step reaction. The black arrows indicate predicted regulatory effects of the lncRNAs on the target genes. 13(S)-HPOT represents 13S-hydroperoxy-6Z, 9Z, 11E-octadecatrienoic acid, an intermediate product of JA synthesis. 12, 13(S)-EOT represents (9Z, 15Z)-(13S)-12, 13-Epoxyoctadeca-9, 11, 15-trienoic acid. 12-OPDA represents (15Z)-12-Oxophyto-10, 15-dienoic acid
